Organism: Arabidopsis thaliana

Ligands in cell-cell communication lists:
- SYP61 (Syntaxin-61): listed by PlantPhoneDB; from STRING; from BIOGRID

Receptor: PIP3